Bunitrolol hydrochloride (JAN)
KEGG drug D01444
Also called: Betrilol (TN)

Properties
* Formula: C14H20N2O2. HCl
* Exact mass: 284.1292
* Mol weight: 284.7817

Efficacy
* Antihypertensive, Vasodilator, alpha1/beta-Adrenergic receptor antagonist

Targets
* ADRA1
* ADRB

Pathways of the targets
* Calcium signaling pathway (hsa04020)
* Neuroactive ligand-receptor interaction (hsa04080)
* Adrenergic signaling in cardiomyocytes (hsa04261)
* Vascular smooth muscle contraction (hsa04270)
* Salivary secretion (hsa04970)

Metabolism
* Enzyme: CYP2D6

Class
* Cardiovascular agent
* DG01466  Adrenergic receptor antagonist
* DG03180  alpha1 and beta-Adrenergic receptor antagonist
* DG03231  Antihypertensive
* DG03180  alpha1 and beta-Adrenergic receptor antagonist
* Metabolizing enzyme substrate
* DG01644  CYP2D6 substrate

Classification
* Drug groups > Cardiovascular agent > DG01466  Adrenergic receptor antagonist > DG03180  alpha1 and beta-Adrenergic receptor antagonist
* Drug groups > Cardiovascular agent > DG03231  Antihypertensive > DG03180  alpha1 and beta-Adrenergic receptor antagonist
* Drug groups > Metabolizing enzyme substrate > DG01644  CYP2D6 substrate
* Target-based classification of drugs > G Protein-coupled receptors > Rhodopsin family > Adrenaline > ADRA1
* Target-based classification of drugs > G Protein-coupled receptors > Rhodopsin family > Adrenaline > ADRB
* Drug metabolizing enzymes and transporters [br08309.html] > Drug metabolizing enzymes

Comment
* Propranolol derivative

Cross-references
* CAS: 29876-08-2
* PubChem: 7848507
* ChEBI: 31321
* LigandBox: D01444
* NIKKAJI: J349.604J
